MNXR134109: carboxylesterase

Reaction: alpha-Cyano-(6-methoxy-2-naphthyl)-methanol (MNXM162789) + (2S)-2-(4-Chlorophenyl)-3-methyl butanoate (MNXM165278) = (S)-alpha-Cyano(6-methoxy-2-naphthyl)-methyl-(2S)-2-(4-chlorophenyl)-3-methyl butanoate (MNXM165380) + H2O (WATER)
Not balanced or not checked.
Compounds:
- alpha-Cyano-(6-methoxy-2-naphthyl)-methanol (MNXM162789; sabiorkM:24687), C13H11NO2, charge 0, SMILES COC1=CC=C2C=C(C(O)C#N)C=CC2=C1
- (2S)-2-(4-Chlorophenyl)-3-methyl butanoate (MNXM165278; sabiorkM:24784)
- (S)-alpha-Cyano(6-methoxy-2-naphthyl)-methyl-(2S)-2-(4-chlorophenyl)-3-methyl butanoate (MNXM165380; sabiorkM:24728)
- H2O (WATER; mnx:WATER), H2O, charge 0, SMILES [H]O[H]
EC numbers: 3.1.1.1 (carboxylesterase)

The same reaction in each source database:
- SABIO-RK 9914: H2O + (S)-alpha-Cyano(6-methoxy-2-naphthyl)-methyl-(2S)-2-(4-chlorophenyl)-3-methyl butanoate = (S)-alpha-Cyano(6-methoxy-2-naphthyl)-methanol + (2S)-2-(4-Chlorophenyl)-3-methyl butanoate
